# Phosphatidylethanolamine Biosynthesis PE(9M5/11D3) (SMP0030394, PW031276)

Organism: Homo sapiens
Category: Metabolite Pathway / Metabolic

## Summary
Phosphatidylethanolamines (PE) are a class of phospholipids that incorporate a phosphoric acid headgroup into a diacylglycerol backbone. They are the second most abundant phospholipid in eukaryotic cell membranes, and contrary to phosphatidylcholine, it is concentrated with phosphatidylserine in the cell membrane's inner leaflet. In Homo sapiens, there exist two phosphatidylethanolamine biosynthesis pathways. In the visualization, all enzymes that are dark green in colour are membrane-localized. The first pathway synthesizes phosphatidylethanolamine from ethanolamine via the Kennedy pathway. First, the cytosol-localized enzyme choline/ethanolamine kinase catalyzes the conversion of choline into phosphocholine. Second, choline-phosphate cytidylyltransferase, localized to the endoplasmic reticulum membrane, catalyzes the conversion of phosphocholine to CDP-choline. Last, choline/ethanolaminephosphotransferase catalyzes phosphatidylcholine biosynthesis from CDP-choline. It requires either magnesium or manganese ions as cofactors. Phosphatidylethanolamine is also synthesized from phosphatidylserine at the mitochondrial inner membrane by phosphatidylserine decarboxylase. Phosphatidylserine, itself, is synthesized using a base-exchange reaction with phosphatidylcholine. This reaction is catalyzed by phosphatidylserine synthase which is located in the endoplasmic reticulum membrane.

## Proteins
Phosphatidylserine synthase 1 (PTDSS1, P48651); Phosphatidylserine decarboxylase proenzyme (PISD, Q9UG56); Ethanolamine-phosphate cytidylyltransferase (PCYT2, Q99447); Choline/ethanolaminephosphotransferase 1 (CEPT1, Q9Y6K0); Choline kinase alpha (CHKA, P35790)

## Metabolites
Adenosine diphosphate; Adenosine triphosphate; CDP-Ethanolamine; Carbon dioxide; Choline; Cytidine monophosphate; Cytidine triphosphate; DG(9M5/11D3/0:0); Ethanolamine; Hydrogen Ion; L-Serine; O-Phosphoethanolamine; PC(9M5/11D3); PE(9M5/11D3); PS(9M5/11D3); Pyrophosphate

## Reactions and transport
1. L-Serine + PC(9M5/11D3) => PS(9M5/11D3) + Choline; enzyme: Phosphatidylserine synthase 1 (PTDSS1); EC 2.7.8.-
2. PS(9M5/11D3) => PE(9M5/11D3) + Carbon dioxide; enzyme: Phosphatidylserine decarboxylase proenzyme (PISD)
3. Ethanolamine + Adenosine triphosphate => Adenosine diphosphate + Hydrogen Ion + O-Phosphoethanolamine; enzyme: Choline kinase alpha (CHKA); EC 2.7.1.82
4. Cytidine triphosphate + O-Phosphoethanolamine => CDP-Ethanolamine + Pyrophosphate; enzyme: Ethanolamine-phosphate cytidylyltransferase (PCYT2); EC 2.7.7.14
5. CDP-Ethanolamine + DG(9M5/11D3/0:0) => Cytidine monophosphate + PE(9M5/11D3); enzyme: Choline/ethanolaminephosphotransferase 1 (CEPT1)

## Linked pathways
Phosphatidylcholine Biosynthesis via PC(9M5/11D3)

## References
PMID 22791820, PMID 10893425, PMID 19915674, PMID 1618328, PMID 16554811, PMID 15489334, PMID 9083101, PMID 14702039